A lipid-related gene of Saccharomyces cerevisiae S288c (LIPID MAPS Proteome Database).

EC Number: 2.3.1.181
Catalytic Activity: Octanoyl-[acyl-carrier-protein] + protein = protein N(6)-(octanoyl)lysine + [acyl-carrier-protein].
Function: Catalyzes the transfer of endogenously produced octanoic acid from octanoyl-acyl-carrier-protein onto the lipoyl domains of lipoate-dependent enzymes. Lipoyl-ACP can also act as a substrate although octanoyl-ACP is likely to be the physiological substrate (By similarity)
Function: Catalyzes the transfer of endogenously produced octanoic acid from octanoyl-acyl-carrier-protein onto the lipoyl domains of lipoate-dependent enzymes. Lipoyl-ACP can also act as a substrate although octanoyl-ACP is likely to be the physiological substrate (By similarity). {ECO:0000250}.
Pathway: Protein modification; protein lipoylation via endogenous pathway; protein N(6)-(lipoyl)lysine from octanoyl-[acyl-carrier- protein]: step 1/2.
Similarity: Belongs to the LipB family
Similarity: Belongs to the LipB family. {ECO:0000305}.
Similarity: Contains 1 BPL/LPL catalytic domain
Similarity: Contains 1 BPL/LPL catalytic domain. {ECO:0000255 PROSITE-ProRule:PRU01067}.
Subcellular Location: Mitochondrion .
Subcellular Location: Mitochondrion {ECO:0000305}.
KEGG pathways: Lipoic acid metabolism; Metabolic pathways
BioCyc pathways: lipoate biosynthesis and incorporation (glycine cleavage system); lipoate biosynthesis and incorporation (glycine cleavage system, yeast); lipoate biosynthesis and incorporation I; superpathway of lipoate biosynthesis and incorporation (PDH, KGDH, GCV); superpathway of lipoate biosynthesis and incorporation (PDH, KGDH, GCV, yeast)
GO function: ligase activity (IMP); lipoyl(octanoyl) transferase activity (IEA); octanoyltransferase activity (IEA)
GO process: lipoate biosynthetic process (IEA); protein lipoylation (IMP)
GO component: mitochondrion (IEA)
Domains: Biotin/lipoate A/B protein ligase; Octanoyltransferase; Octanoyltransferase, conserved site

Name of this entry: LIP2, lipoyl(octanoyl) transferase LIP2 (Saccharomyces cerevisiae S288c).